Organism: Homo sapiens
Location: Membrane; Multi-pass membrane protein
General function: Involved in inward rectifier potassium channel activity
Specific function: This receptor is controlled by G proteins. Inward rectifier potassium channels are characterized by a greater tendency to allow potassium to flow into the cell rather than out of it. Their voltage dependence is regulated by the concentration of extracellular potassium; as external potassium is raised, the voltage range of the channel opening shifts to more positive voltages. The inward rectification is mainly due to the blockage of outward current by internal magnesium. Can be blocked by extracellular barium and cesium
Domains: IRK (PF01007)

Pathways:
Acebutolol Action Pathway (SMP00296); Alprenolol Action Pathway (SMP00297); Amiodarone Action Pathway (SMP00665); Amlodipine Action Pathway (SMP00376); Arbutamine Action Pathway (SMP00664); Atenolol Action Pathway (SMP00298); Betaxolol Action Pathway (SMP00299); Bevantolol Action Pathway (SMP00668); Bisoprolol Action Pathway (SMP00300); Bopindolol Action Pathway (SMP00657); Bupranolol Action Pathway (SMP00670); Carteolol Action Pathway (SMP00658); Carvedilol Action Pathway (SMP00367); Diltiazem Action Pathway (SMP00359); Disopyramide Action Pathway (SMP00325); Dobutamine Action Pathway (SMP00662); Epinephrine Action Pathway (SMP00661); Esmolol Action Pathway (SMP00301); Felodipine Action Pathway (SMP00377); Flecainide Action Pathway (SMP00331); Fosphenytoin (Antiarrhythmic) Action Pathway (SMP00326); Ibutilide Action Pathway (SMP00332); Isoprenaline Action Pathway (SMP00663); Isradipine Action Pathway (SMP00378); Labetalol Action Pathway (SMP00368); Levobunolol Action Pathway (SMP00666); Lidocaine (Antiarrhythmic) Action Pathway (SMP00328); Metipranolol Action Pathway (SMP00667); Metoprolol Action Pathway (SMP00302); Mexiletine Action Pathway (SMP00329); Muscle/Heart Contraction (SMP00588); Nadolol Action Pathway (SMP00303); Nebivolol Action Pathway (SMP00366); Nifedipine Action Pathway (SMP00379); Nimodipine Action Pathway (SMP00380); Nisoldipine Action Pathway (SMP00381); Nitrendipine Action Pathway (SMP00382); Oxprenolol Action Pathway (SMP00304); Penbutolol Action Pathway (SMP00305); Phenytoin (Antiarrhythmic) Action Pathway (SMP00327); Pindolol Action Pathway (SMP00306); Practolol Action Pathway (SMP00669); Procainamide (Antiarrhythmic) Action Pathway (SMP00324); Propranolol Action Pathway (SMP00307); Quinidine Action Pathway (SMP00323); Sotalol Action Pathway (SMP00660); Timolol Action Pathway (SMP00659); Tocainide Action Pathway (SMP00330); Verapamil Action Pathway (SMP00375)

Associated metabolites:
Magnesium

Gene Ontology:
Component: membrane; cell part
Function: ion transmembrane transporter activity; inward rectifier potassium channel activity; voltage-gated potassium channel activity; potassium channel activity; cation channel activity; ion channel activity; substrate-specific transmembrane transporter activity; transmembrane transporter activity; transporter activity
Process: cation transport; ion transport; transport; monovalent inorganic cation transport; potassium ion transport; establishment of localization

References:
PMID 15489334, PMID 10591208, PMID 15461802, PMID 8016146, PMID 8034048, PMID 8051145

Protein: Inward rectifier potassium channel 4 (gene KCNJ4, UniProt P48050, HMDBP08742, locus 22q13.1); also called HIR, HIRK2, HRK1, Hippocampal inward rectifier, IRK-3, Inward rectifier K(+) channel Kir2.3, Potassium channel, inwardly rectifying subfamily J member 4